iCstr1115FB23 (BioModels MODEL2304270002): Histidine metabolism
Organism: Corynebacterium striatum
12 reactions and 14 genes.

1. ATP phosphoribosyltransferase (ATPPRT), EC 2.4.2.17
   ATP + 5-Phospho-alpha-D-ribose 1-diphosphate + 6 H+ -> Diphosphate + 1-(5-Phosphoribosyl)-ATP  (default)
   Genes: hisG [I6I72_00475]

2. Phosphoribosyl-ATP pyrophosphatase (PRATPP), EC 3.6.1.31
   H2O + 1-(5-Phosphoribosyl)-ATP -> 7 H+ + Diphosphate + 1-(5-Phosphoribosyl)-AMP  (default)
   Genes: I6I72_RS00480 [I6I72_00480]

3. Phosphoribosyl-AMP cyclohydrolase (PRAMPC), EC 3.5.4.19
   H2O + 1-(5-Phosphoribosyl)-AMP -> 1-(5-Phosphoribosyl)-5-[(5-phosphoribosylamino)methylideneamino]imidazole-4-carboxamide  (default)
   Genes: hisI [I6I72_11905]

4. 1-(5-phosphoribosyl)-5-[(5-phosphoribosylamino)methylideneamino)imidazole-4-carboxamide isomerase (PRMICI), EC 5.3.1.16
   1-(5-Phosphoribosyl)-5-[(5-phosphoribosylamino)methylideneamino]imidazole-4-carboxamide <-> 5-[(5-phospho-1-deoxyribulos-1-ylamino)methylideneamino]-1-(5-phosphoribosyl)imidazole-4-carboxamide  (default)
   Genes: priA [I6I72_11890]

5. Imidazole-glycerol-3-phosphate synthase (IG3PS), EC 2.4.2.-, 4.1.3.-
   L-Glutamine + 5-[(5-phospho-1-deoxyribulos-1-ylamino)methylideneamino]-1-(5-phosphoribosyl)imidazole-4-carboxamide -> 5-Amino-1-(5-Phospho-D-ribosyl)imidazole-4-carboxamide + D-erythro-1-(Imidazol-4-yl)glycerol 3-phosphate + L-Glutamate + H+  (default)
   Genes: hisH [I6I72_11885] and hisF [I6I72_11900]

6. Imidazoleglycerol-phosphate dehydratase (IGPDH), EC 4.2.1.19
   D-erythro-1-(Imidazol-4-yl)glycerol 3-phosphate -> H2O + 3-(Imidazol-4-yl)-2-oxopropyl phosphate  (default)
   Genes: hisB [I6I72_11870]

7. Histidinol-phosphate transaminase (HSTPT), EC 2.6.1.9
   L-Glutamate + 3-(Imidazol-4-yl)-2-oxopropyl phosphate -> 2-Oxoglutarate + L-Histidinol phosphate  (default)
   Genes: I6I72_RS11865 [I6I72_11865] or hisC [I6I72_06465]

8. Histidinol-phosphatase (HISTP), EC 3.1.3.15
   H2O + L-Histidinol phosphate -> L-Histidinol + Phosphate  (default)
   Genes: hisB [I6I72_11870] or I6I72_RS03195 [I6I72_03195]

9. Histidase r (HISDr), EC 4.3.1.3
   L-Histidine -> Ammonium + Urocanate  (default)
   Genes: hutH [I6I72_01700]

10. Urocanase (URCN), EC 4.2.1.49
   H2O + Urocanate -> 4-Imidazolone-5-propanoate  (default)
   Genes: hutU [I6I72_01695]

11. Imidazolonepropionase (IZPN), EC 3.5.2.7
   4-Imidazolone-5-propanoate + H2O -> N-Formimidoyl-L-glutamate  (default)
   Genes: hutI [I6I72_01690]

12. Formimidoylglutamase (FGLU), EC 3.5.3.8
   N-Formimidoyl-L-glutamate + H2O -> Formamide + L-Glutamate  (default)
   Genes: hutG [I6I72_01710]

Genes: hisG, hutG, hutH, hisB, I6I72_RS03195, I6I72_RS11865, hisC, hisH, hisF, hutI, hisI, I6I72_RS00480, priA, hutU